# yacC-speED

Organism: Escherichia coli K-12 MG1655
Source: RegulonDB 14.5
Location: 134788-136917, reverse strand
Promoter sequences: the transcription start is the capital letter

Genes in order:
1. yacC (b0122): putative lipoprotein YacC
2. speE (b0121): spermidine synthase
3. speD (b0120): S-adenosylmethionine decarboxylase proenzyme

Transcription units:
- speD, from promoter speDp (sigma70), start -135 from speD, sequence atcatgacttttgcatgggcgacagataacgacgccttacgccatctctcaaccgaaattAttcaggcgcgttttctcgcc; ends at a mapped terminator. Weak evidence, PMID 30536863.
- speE, from promoter speEp (sigma70), start -40 from speE, sequence gatacctttttgtagaaatattgaccgtgcatccgcggtcaatgttagctattatgttgcGccctttttttacgggtgtta. Weak evidence, PMID 30536863, 31964733.
- yacC, speE, speD, from promoter yacCp (sigma70), start -23 from yacC, sequence gacacaatttaatcgacaataatggtcgtcgcctcgctcgcagtgtgctaacgtttatctTctttaagcccctggtagaag; ends at a mapped terminator. Weak evidence, PMID 2666401, 8472951.
